Kinase-scaffold-phosphatase complex, PKA-AKAP79-CaN

Organism: Homo sapiens

Subunits:
A-kinase anchor protein 5 (AKAP5, UniProt P24588). May anchor the PKA protein to cytoskeletal and/or organelle-associated proteins, targeting the signal carried by cAMP to specific intracellular effectors. Association with to the beta2-adrenergic receptor (beta2-AR) not only regulates beta2-AR signaling pathway, but also the activation by PKA by switching off the beta2-AR signaling cascade
Serine/threonine-protein phosphatase 2B catalytic subunit alpha isoform (PPP3CA, UniProt Q08209), EC 3.1.3.16. Calcium-dependent, calmodulin-stimulated protein phosphatase. Many of the substrates contain a PxIxIT motif. This subunit may have a role in the calmodulin activation of calcineurin. Dephosphorylates DNM1L, HSPB1 and SSH1.
cAMP-dependent protein kinase type II-alpha regulatory subunit (PRKAR2A, UniProt P13861). Type II regulatory chains mediate membrane association by binding to anchoring proteins, including the MAP2 kinase